isolevin
Rattus norvegicus, Comparative Toxicogenomics Database, MeSH C011003

Isolevin results in increased expression of protein:
- Sod1, Sod2 (PMID 20210856)

Interactions in context:
- Melatonin inhibits the reaction [isolevin results in increased expression of SOD1 protein] (PMID 20210856)
- Melatonin inhibits the reaction [isolevin results in increased expression of SOD2 protein] (PMID 20210856)
